fluorotelomer alcohols
Oncorhynchus mykiss, Comparative Toxicogenomics Database, MeSH C033729

Fluorotelomer alcohols results in increased expression of mRNA:
- CBR1, CHUK, ESR1, ESR2, GSTP1, MTB, NFKB1, SDHA, TRX, UPP1, VTG1, ZRP (PMID 21984479)
